enabled by chodl Drer
GO-CAM causal activity model. Organism: Danio rerio.

Activities:
1. activity of chodl [mutant phenotype: PMID 31665626]
   part of: axonogenesis [PMID 31665626]

2. activity of chodl [mutant phenotype: PMID 31665626]
   part of: synapse assembly involved in innervation [PMID 31665626]

Gene products: chodl